Pathway: protoporphyrin-IX biosynthesis
Organism: Synechococcus sp. (strain JA-3-3Ab) (Cyanobacteria bacterium Yellowstone A-Prime)

Class: Porphyrin-containing compound metabolism

Sub-pathway: 5-aminolevulinate from L-glutamyl-tRNA(Glu)
Step 1 of 2: Glutamyl-tRNA reductase, gene hemA (CYA_0543), UniProt Q2JWU6, EC 1.2.1.70
  (S)-4-amino-5-oxopentanoate + tRNA(Glu) + NADP(+) = L-glutamyl-tRNA(Glu) + NADPH + H(+) [RHEA:12344]
  Function: Catalyzes the NADPH-dependent reduction of glutamyl-tRNA(Glu) to glutamate 1-semialdehyde (GSA).
  Evidence for the pathway: by sequence model
Step 2 of 2: Glutamate-1-semialdehyde 2,1-aminomutase, gene hemL (CYA_2386), UniProt Q2JS70, EC 5.4.3.8
  (S)-4-amino-5-oxopentanoate = 5-aminolevulinate [RHEA:14265]
  Cofactors: pyridoxal 5'-phosphate
  Location: Cytoplasm
  Evidence for the pathway: by sequence model

Sub-pathway: coproporphyrinogen-III from 5-aminolevulinate
Step 4 of 4: Uroporphyrinogen decarboxylase, gene hemE (CYA_0376), UniProt Q2JX97, EC 4.1.1.37
  uroporphyrinogen III + 4 H(+) = coproporphyrinogen III + 4 CO2 [RHEA:19865]
  Location: Cytoplasm
  Function: Catalyzes the decarboxylation of four acetate groups of uroporphyrinogen-III to yield coproporphyrinogen-III.
  Evidence for the pathway: by sequence model
